Kdo transfer to lipid IVA (Vibrio cholerae serogroup O1 El Tor)

Organisms with evidence: not recorded in this copy
Source: MetaCyc
The source copy stores no step order; order and directions below are inferred from shared metabolites.

Identifier: PWY-8284-1
Pathway class: Kdo Transfer to Lipid IVA
Expected taxonomic range: Vibrio cholerae

Reactions in order:
1. CMP-3-deoxy-β-D-manno-octulosonate + lipid IVA (Vibrio cholerae serogroup O1 El Tor) => α-Kdo-(2→6)-lipid IVA (Vibrio cholerae serogroup O1 El Tor) + CMP + H+ (EC 2.4.99.12; RXN2G6Z-2)
   enzyme: lipid IVA 3-deoxy-D-manno-octulosonic acid transferase, gene not recorded
2. α-Kdo-(2→6)-lipid IVA (Vibrio cholerae serogroup O1 El Tor) + ATP => 4-O-phospho-α-Kdo-(2→6)-lipid IVA (Vibrio cholerae serogroup O1 El Tor) + ADP + H+ (EC 2.7.1.166; RXN2G6Z-3)
   enzyme: 3-deoxy-D-manno-octulosonic acid kinase, gene not recorded
